Pathway: oxidative phosphorylation
Organism: Theileria parva (East coast fever infection agent)

Class: Energy metabolism

Member: Cytochrome c oxidase subunit 1, gene MT-CO1, UniProt Q36097, EC 7.1.1.9
  4 Fe(II)-[cytochrome c] + O2 + 8 H(+)(in) => 4 Fe(III)-[cytochrome c] + 2 H2O + 4 H(+)(out) [RHEA:11436]
  Cofactors: heme, Cu cation
  Location: Mitochondrion inner membrane; Multi-pass membrane protein
  Evidence for the pathway: by similarity
